# uracilylalanine synthase
EC 2.5.1.53
Class: Transferases > Transferring alkyl or aryl groups, other than methyl groups > Transferring alkyl or aryl groups, other than methyl groups (only sub-subclass identified to date)
Systematic name: O-acetyl-L-serine:uracil 1-(2-amino-2-carboxyethyl)transferase
Also called: O3-acetyl-L-serine acetate-lyase (adding uracil); isowillardiine synthase; willardiine synthase; 3-O-acetyl-L-serine:uracil 1-(2-amino-2-carboxyethyl)transferase; O3-acetyl-L-serine:uracil 1-(2-amino-2-carboxyethyl)transferase

Reaction:
O-acetyl-L-serine + uracil = 3-(uracil-1-yl)-L-alanine + acetate

Reactions in KEGG:
O-Acetyl-L-serine + Uracil <=> 3-(Uracil-1-yl)-L-alanine + Acetate (R03131)

Substrates:
O-acetyl-L-serine; uracil

Products:
3-(uracil-1-yl)-L-alanine; acetate

Comment:
The enzyme produces the non-proteinogenic amino acid L-willardiine, which is naturally found in the plants Acacia willardiana, Mimosa pigra, and Pisum sativum (pea). The enzyme from Pisum species also produces L-isowillardiine. Not identical with EC 2.5.1.47 cysteine synthase.

History:
EC 2.5.1.53 created 1990 as EC 4.2.99.16, transferred 2002 to EC 2.5.1.53

References:
Ahmmad MAS et al. Partial-purification and properties of willardiine and synthase activity from Pisum sativum. Phytochemistry 23:265-270 (1984)
Ikegami F et al. Difference between uracilylalanine synthases and cysteine synthases in Pisum sativum. Phytochemistry 26:2699-2704 (1987)
Murakoshi I et al. Biosynthesis of the uracilylalanines willardiine and isowillardiine in higher plants. Phytochemistry 17:1571-1576 (1978)
